PDZD11 (PDZ domain containing 11)
Signalling relations curated in SPIKE. Organism: Homo sapiens.

Interacts with: ATP7A (Y2H) [PMID 16051599]; SFN [PMID 15778465]